EC 1.1.1.205: IMP dehydrogenase (BRENDA) (part 6 of 15)
Subunits in Homo sapiens: tetramer (4 * 56000 density gradient centrifugation) [Carr 1993]; tetramer [McLean 2004, Mortimer 2005, Franchetti 2005, Pimkin 2009a]; tetramer the enzyme forms a homotetramer with four active sites and an open dehydrogenase conformation [Hedstrom 2006]; the C-terminal extension unique to the retinal isoforms of IMPDH blocks the nucleic acid binding site [Xu 2008]; x * 56000, canonical isoforms of IMPDH1 and smaller retinal isoform, x * 65000, large retinal isoform, calculated [Spellicy 2007]; tetramer (4 * 56000) [Shu 2008]; octamer [Fernandez-Justel 2019]
Molecular weight in Homo sapiens: 56000 Da [Collart 1988, Goldstein 1999]; 56280 Da (calculated from amino acid sequence) [Collart 1988]; 60000 Da (SDS-PAGE) [Yamada 1990]; 55260 Da (type I, calculated from amino acid sequence) [Hager 1995]; 55680 Da (type II, calculated from amino acid sequence) [Hager 1995]; 56000 Da (4 * 56000 density gradient centrifugation) [Carr 1993]; 56000 Da (x * 56000, canonical isoforms of IMPDH1 and smaller retinal isoform, x * 65000, large retinal isoform, calculated) [Spellicy 2007]; 65000 Da (x * 56000, canonical isoforms of IMPDH1 and smaller retinal isoform, x * 65000, large retinal isoform, calculated) [Spellicy 2007]; 56000 Da (4 * 56000) [Shu 2008]
pH optimum in Homo sapiens: 7.7 (at 37°C) [Xiang 1996]; 8 (assay at) [McLean 2004, Mortimer 2005, Franchetti 2005, Watkins 2006, Ji 2006, Rejman 2006, Dunkern 2014]; 8.5 [BRENDA reference 740801]
Temperature optimum in Homo sapiens: 37 °C (assay at) [Mortimer 2005, Franchetti 2005, Watkins 2006, Ji 2006, BRENDA reference 740801, Dunkern 2014]; 25 °C (assay at) [Rejman 2006]
Storage in Homo sapiens: -80°C, can be indefinitely stored without loss of activity [Xiang 1996]; 4°C, no loss of activity after 3 days [Xiang 1996]
Crystal structure in Homo sapiens: enzyme type II complexed with 6-Cl-IMP and selenazole-4-carboxamide adenine dinucleotide, no method mentioned [Colby 1999]; molecular modeling of type II enzyme in complex with inhibitor 1_1_1.205_2.3 [Chen 2007a]; type 1 in complex with inhibitor 6-Cl-inosine 5'-phosphate, at 2.6 A resolution, type 2 in complex with inhibitor 6-Cl-inosine 5'-phosphate and SAD or NAD, at 2.9 A resolution, and with inhibitors ribavirin-monophosphate and C2-mycophenolic adenine nucleotide, at 2.65 A resolution [Pimkin 2009a]; type I isoform, in complex with 6-chloropurine riboside 5'-monophosphate at 2.5 A resolution [Shu 2008]; type II isoform, in complex with 6-chloropurine riboside 5'-monophosphate and selenazole-4-carboxyamide-adenine dinucleotide at 2.9 A resolution, in complex with ribavirin monophosphate and phosphonic acidmono-[2-(4-hydroxy-6-methoxy-7-methyl-3-oxo-1,3-dihydro-isobenzofuran-5-yl)-ethyl] ester at 2.65 resolution, in complex with with 6-chloropurine riboside 5'-monophosphate and NAD+ at 2.9 A resolution [Shu 2008]; modeling of complex with inhibitor 9-(5-O-[hydroxy[([hydroxy[2-(4-hydroxy-6-methoxy-7-methyl-3-oxo-1,3-dihydro-2-benzofuran-5-yl)ethoxy]phosphoryl]oxy)methyl]phosphoryl]-b-L-ribofuranosyl)-9H-purin-6-amine [Chen 2010]; isoform IMPDH2 in complex with GTP, hanging drop vapor diffusion method, using 25% PEG-1500 and 0.1 M buffer MIB (malonic acid, imidazole and boric acid) at pH 9.0. Isoform IMPDH2 in complex with GDP, hanging drop vapor diffusion method, using 25% PEG-1500 and 0.1 M sodium citrate at pH 5.5, 0.2 M lithium sulfate and 15% (v/v) ethanol [Fernandez-Justel 2019]
Cloning in Homo sapiens: Chinese hamster [Collart 1988]; human [Collart 1988]; expressed in Morris hepatoma 3924A cells [Lui 1984]; type I and type II [Hager 1995]; type II [Xiang 1996]; expression of full-length type I isozyme and of the His-tagged type I isozyme subdomain in Escherichia coli [McLean 2004]; expression of wild-type and mutant IMPDH1s in enzyme-deficient Escherichia coli strain H712 and in HeLa cells, in the latter as GFP-fusion proteins [Mortimer 2005]; expression of isoyzmes IMPDH I and IMPDH II in Escherichia coli strain BL21(DE3) [Franchetti 2005]; expression of His-tagged type II IMPDH in Escherichia coli strain BL21(DE3) [Ji 2006]; overexpression of IMPDH2 in human erythroleukemia K562 cells, expression analysis, the enzyme expression affects the cytotoxicity of methotrexate, overview [Penuelas 2005]; expression as fusion protein with green fluorescence protein, in HEK-293 cell, HeLa cell and COS cell, and expression in Escherichia coli [Xu 2008]; expressed in Escherichia coli [Hedstrom 2009]; expression in Eshcerichia coli [Mitsuhashi 2010]; isoform IMPDH2, expression in Escherichia coli [Dairaku 2010]; expression in HeLa cell and CHO cell [Thomas 2012]; gene IMPDH2, recombinant expression in Escherichia coli strain BL21(DE3), subcloning in Escherichia coli strain DH5alpha [Dunkern 2014]; expressed in Escherichia coli BL21 cells [Yu 2019]; expressed in Escherichia coli BL21(DE3) cells [Johnson 2020, Anthony 2017]
Purification in Homo sapiens: MOLT 4F human T-lymphoblasts [Yamada 1990]; homogeneity [Xiang 1996]; recombinant full-length type I isozyme from Escherichia coli by two steps of affinity chromatography, recombinant His-tagged type I isozyme subdomain from Escherichia coli by metal affinity chromatography and ammonium sulfate fractionation [McLean 2004]; recombinant wild-type and mutant IMPDH1s from Escherichia coli strain H712 by two steps of affinity chromatography, and gel filtration, to over 95% purity [Mortimer 2005]; recombinant isoyzmes IMPDH I and IMPDH II from Escherichia coli strain BL21(DE3) by two steps of ion exchange chromatography [Franchetti 2005]; native enzyme from MCF7 cells partially by gel filtration, recombinant His-tagged type II IMPDH from Escherichia coli strain BL21(DE3) by nickel affinity chromatography [Ji 2006]; Ni-NTA Sepharose bead chromatography and Superdex 200 gel filtration [Yu 2019]; HisTrap column chromatography and Superose 6 gel filtration [Johnson 2020]; Ni-NTA bead chromatography [Anthony 2017]
Application in Homo sapiens: drug development (the enzyme is a target in enzyme-pattern-targeted chemotherapy in acuet leukemia, AML, treatment) [Weber 1989]; drug development the enzyme is a target for drug development in treatment of structural schizophrenia [Hedstrom 2006]; medicine (the enzyme is a major therapeutic target) [Ji 2006]; drug development (the IMPDH-1 is an antiangiogenic drug target) [Chong 2006]; drug development (the enzyme is a target for therapeutic drugs) [Rejman 2006]; pharmacology (the enzyme is a potential target as modulators in MTX chemotherapy of resistant cells, overview) [Penuelas 2005]; medicine (the enzyme is a target for immunosuppression therapy suing mycophenolic acid, prodrug is mycophenolate mofetil) [Vethe 2006]; medicine (study on inosine 5'-phosphate activity in thiopurine-treated patients with inflammatory bowel disease. Negative correlation between inosine 5'-phosphate dehydrogenase activity and dose-normalized 6-methylthioinosine concentrations, no evident correlation to 6-thioguanine nucleotide or the 6-methylthioinosine/6-thioguanine nucleotide ratio) [Haglund 2008]; analysis (real-time reverse-transcription PCR assay for mRNA quantification of isoforms IMPDH1 and IMPDH2 in blood samples and cultured cells. Limits of detection and quantification are 10 and 1000 copies of cDNA per reaction, respectively) [Bremer 2007]; medicine (changes in expression of IMPDH1 and IMPDH2 in patient samples after initiation of an immunosuppressive regimen that includes calcineurin inhibitors, mycophenolate mofetil, and stroids) [Bremer 2007]; medicine (in patients with kidney transplantation, type I IMPDH activity and gene expression increases during the first three months following transplantation and reaches its maximal level during acute rejection episodes, whereas type II mRNA is stable. Patients with a prolonged mycophenolate mofetil treatment exhibit an increase in the induction potency of both IMPDH activity and gene expression. Measurement of IMPDH mRNAs may provide reliable information to predict acute rejection) [Sanquer 2008]; medicine (in stable kidney transplant recipients, inosine 5'-phosphate dehydrogenase activity is 17.5 versus 46.6 nmol XMP/h/microgramm protein in diabetic and nondiabetic patients, respectively. Activity in diabetic patients is significantly lower irrespective of concomitant therapy with cyclosporine or tacrolimus and independent of the bound or unbound mycophenolic acid) [Patel 2007]; medicine (in renal transplant patients, transplantation and initiation of immunosuppressive therapy is associated with increased isoform IMPDH1 and decreased IMPDH2 expression. In CD4+ cells, however, IMPDH2 expression increases. Two weeks posttransplant, mycophenolic acid-treated patients display elevated IMPDH1 and IMPDH2 expression in reticulocyte. Patients with acute rejection during follow-up demonstrate higher IMPDH2 expression in Cd4+ cells pretransplant than nonrejecting patients) [Bremer 2008]
Application in Homo sapiens: drug development (IMPDH2 is the major target for cancer chemotherapy) [Hedstrom 2009]; drug development (at therapeutic concentrations in organ transplant patients, the effect of mycophenolic acid-acyl-glucuronide on IMPDHII activity is minimal compared to mycophenolic acid, and the quantification of mycophenolic acid metabolites for mycophenolate therapeutic drug monitoring and dose adjustment will be of no benefit) [Gensburger 2009]; medicine (IMPDH activity in erythrocytes may be useful indicator of short-term immunosuppression and long-term exposure of the immunosuppressant mycophenolic acid) [Mino 2009]; drug development (type I IMPDH is identified as an antiangiogenic drug target. Inhibition may cause endothelial cell cycle arrest) [Shu 2008]; medicine (a poorer response to mycophenolic acid therapy in some individuals may be due to the presence of the rs11706052 polymorphism) [Winnicki 2010]; drug development (Roche total mycophenolic acid assay (a new inosine monophosphate dehydrogenase inhibition assay) is a promising alternative for mycophenolic acid quantification where chromatographic methods are not available) [Brandhorst 2008]; medicine (modified method for the measurement of IMPDH activity, that is less labor-intensive, more robust in general, and capable of yielding a better reproducibility, which can be used reliably in multicenter trials and in longitudinal studies to evaluate the additional value of any pharmacodynamic monitoring among a diversity of patients treated with mycophenolic acid) [Glander 2009]; medicine (study on a target range for inosine 5'-monophosphate dehydrogenase activity in maintenance therapy with tacrolimus, on patients with renal transplants and healthy volunteers. Inosine 5'-monophosphate dehydrogenase activity in cell lysates can be reliably determined indirectly by measuring xanthosine 5'-monophophate in cell lysates supplemented with IMP and beta-nicotine adenine dinucleotide using an HPLC method. Cell lysates show a 5-6 nmol /l IC50 mycophenolic acid concentration. Tacrolimus, cyclosporine and prednisolone do not affect IMPDH activity. The peak mycophenolic acid concentration is achieved at 1 h after dosing. IMPDH activity decreases to 75% and 67% at 1 and 2 h after dosing respectively) [Maiguma 2010]; diagnostics (IMPDH activity is measured in adults without thiopurine treatment as well as in adult and paediatric patients treated with thiopurines. A wide interindividual variability in IMPDH activity in erythrocytes is observed. No difference in IMPDH activity is found between untreated subjects and adult and paediatric patients on thiopurine therapy. The method described is useful in the determination of IMPDH phenotype from patients on thiopurine therapy and in the investigation of the potential relationship between IMPDH activity in erythrocytes and the occurrence of adverse events and drug response variability) [BRENDA reference 740801]
Application in Homo sapiens: drug development (the inhibition of IMPDH (leading to reduced cellular levels of guanine nucleotides) is an important strategy for antiproliferative, antiviral and antiparasitic effects. It is also a useful strategy for producing immunosuppression as IMPDH-dependent de novo synthesis of guanine nucleotides is responsible for maintaining the growth and differentiation of human B and T lymphocytes) [Dunkern 2014]
Names used in Homo sapiens: IMP DH [Weber 1989]; IMPDH [McLean 2004, Iwanowicz 2003, Dhar 2003, Watterson 2003, Birch 2005, Buckley 2005, Beevers 2006, Watkins 2006, Hedstrom 2006, Ji 2006, Rejman 2006, Vethe 2006, Pimkin 2009a, Mino 2009, Shu 2008, Glander 2009, Calise 2016, Dunkern 2014, Anthony 2017]; inosine 5'-monophosphate dehydrogenase [McLean 2004, Franchetti 2005, Birch 2005, Pimkin 2009a, Hedstrom 2009, Glander 2009, Cholewinski 2015, Yu 2019, BRENDA reference 760962, Fernandez-Justel 2019]; IMPDH1 [Mortimer 2005, Hedstrom 2009, Thomas 2012, BRENDA reference 740801, Cholewinski 2015]; inosine 5-monophosphate dehydrogenase type I [Mortimer 2005]; IMPDH II [Franchetti 2005, Gensburger 2009, Bairagya 2009, Dunkern 2014]; inosine monophosphate dehydrogenase [Iwanowicz 2003, Dhar 2003, Watterson 2003, Beevers 2006, Watkins 2006, Ji 2006, Rejman 2006, Vethe 2006, Mino 2009, Shu 2008, Brandhorst 2008, Calise 2016, Johnson 2020, Anthony 2017]; inosine 5-monophosphate dehydrogenase [Dubsky 2006, BRENDA reference 740801, Dunkern 2014]; IMPDH-1 [Chong 2006]; type 1 inosine monophosphate [Chong 2006]; IMPDH2 [Penuelas 2005, Riera 2008, Hedstrom 2009, Winnicki 2010, Thomas 2012, Calise 2016, BRENDA reference 740801, Dunkern 2014, Cholewinski 2015, BRENDA reference 760962, Johnson 2020, BRENDA reference 761611]; inosine-5'-monophosphate dehydrogenase [Riera 2008]; type 2 inosine monophosphate dehydrogenase [Gensburger 2009]; inosine 5' monophosphate dehydrogenase [Bairagya 2009]; inosine 5'-monophosphate dehydrogenase 2 [Winnicki 2010]; IMP dehydrogenase [Calise 2016]; IMPDHI [Cholewinski 2015]; IMPDHII [Cholewinski 2015]; IMPDH2 (isoform) [Lee 2020, Huang 2018, Yu 2019, Fernandez-Justel 2019]; inosine-5-monophosphate dehydrogenase [Lee 2020]; IMPDH1 (isoform) [Huang 2018]; inosine monophosphate dehydrogenase-1 [Huang 2018]; inosine monophosphate dehydrogenase-2 [Huang 2018]; inosine 5-monophosphate dehydrogenase 2 [BRENDA reference 761611]
Organism in Homo sapiens: type II [Nelson 1996]
Specific activity (µmol/min/mg) in Homo sapiens: the bacterial enzyme shows low activity due to its open dehydrogenase conformation in opposite to the bacterial enzyme which has a closed hydrolase conformation [Hedstrom 2006]

References:
[Collart 1988] Collart, F.R.; Huberman, E. Cloning and sequence analysis of the human and Chinese hamster inosine-5-monophosphate dehydrogenase cDNAs (1988), J. Biol. Chem., 263, 15769-15772.
[Lui 1984] Lui, M.S.; Faderan, M.A.; Liepnieks, J.J.; Natsumeda, Y.; Olah, E.; Jayaram, H.N.; Weber, G. Modulation of IMP dehydrogenase activity and guanylate metabolism by tiazofurin (2-beta-D-ribofuranosylthiazole-4-carboxamide) (1984), J. Biol. Chem., 259, 5078-5082.
[Weber 1989] Weber, G.; Yamaji, Y.; Olah, E.; Natsumeda, Y.; Jayaram, H.N.; Lapis, E.; Zhen, W.; Prajda, N.; Hoffman, R.; Tricot, G.J. Clinical and molecular impact of inhibition of IMP dehydrogenase activity by tiazofurin (1989), Adv. Enzyme Regul., 28, 335-356.
[Yamada 1990] Yamada, Y.; Goto, H.; Yoshino, M.; Ogasawara, N. IMP dehydrogenase and action of antimetabolites in human cultured blast cells (1990), Biochim. Biophys. Acta, 1051, 209-214.
[Hager 1995] Hager, P.W.; Collafrt, F.R.; Huberman, E.; Bitchell, B.S. Recombinant human inosine monophosphate dehydrogenase type I and type II proteins (1995), Biochem. Pharmacol., 49, 1323-1329.
[Nelson 1996] Nelson, P.H.; Carr, S.F.; Devens, B.H.; Eugui, E.M.; Franco, F.; Gonzalez, C.; Hawley, R.C.; Loughhead, D.G.; Milan, D.J.; Papp, E.; Patterson, J.W.; Rouhafza, S.; Sjogren, E.B.; Smith, D.B.; Stephenson, R.A.; Talamas, F.X.; Wastos, A.M.; Weikert, R.J.; Structure-activity relationships for inhibition of inosine monophosphate dehydrogenase by nuclear variants of mycophenolic acid (1996), J. Med. Chem., 39, 4181-4196.
[Xiang 1996] Xiang,B.; Taylor, J.C.; Markham, G.D. Monovalent cation activation and kinetic mechanism of inosine 5'-monophosphate dehydrogenase (1996), J. Biol. Chem., 271, 1435-1440.
[Carr 1993] Carr, S.F.; Papp, E.; Wu, J.C.; Natsumeda, Y. Characterization of human type I and type II IMP dehydrogenases (1993), J. Biol. Chem., 36, 27286-27290.
[Goldstein 1999] Goldstein, B.M.; Colby, T.D. IMP dehydrogenase: Structural aspects of inhibitor binding (1999), Curr. Med. Chem., 6, 519-536.
[Colby 1999] Colby, T.D.; Vanderveen, K.; Strickler, M.D.; Markham, G.D.; Goldstein, B.M. Crystal structure of human type II inosine monophosphate dehydrogenase: Implications for ligand binding and drug design (1999), Proc. Natl. Acad. Sci. USA, 30, 3531-3536.
[McLean 2004] McLean, J.E.; Hamaguchi, N.; Belenky, P.; Mortimer, S.E.; Stanton, M.; Hedstrom, L. Inosine 5'-monophosphate dehydrogenase binds nucleic acids in vitro and in vivo (2004), Biochem. J., 379, 243-251.
[Mortimer 2005] Mortimer, S.E.; Hedstrom, L. Autosomal dominant retinitis pigmentosa mutations in inosine 5-monophosphate dehydrogenase type I disrupt nucleic acid binding (2005), Biochem. J., 390, 41-47.
[Franchetti 2005] Franchetti, P.; Cappellacci, L.; Pasqualini, M.; Petrelli, R.; Jayaprakasan, V.; Jayaram, H.N.; Boyd, D.B.; Jain, M.D.; Grifantini, M. Synthesis, conformational analysis, and biological activity of new analogues of thiazole-4-carboxamide adenine dinucleotide (TAD) as IMP dehydrogenase inhibitors (2005), Bioorg. Med. Chem., 13, 2045-2053.
[Iwanowicz 2003] Iwanowicz, E.J.; Watterson, S.H.; Guo, J.; Pitts, W.J.; Dhar, T.G.M.; Shen, Z.; Chen, P.; Gu, H.H.; Fleener, C.A.; Rouleau, K.A.; Cheney, D.L.; Townsend, R.M.; Hollenbaugh, D.M. Inhibitors of inosine monophosphate dehydrogenase: SARs about the N-[3-methoxy-4-(5-oxazolyl)phenyl] moiety (2003), Bioorg. Med. Chem. Lett., 13, 2059-2063.
[Dhar 2003] Dhar, T.G.M.; Shen, Z.; Gu, H.H.; Chen, P.; Norris, D.; Watterson, S.H.; Ballentine, S.K.; Fleener, C.A.; Rouleau, K.A.; Barrish, J.C.; Townsend, R.; Hollenbaugh, D.L.; Iwanowicz, E.J. 3-Cyanoindole-based inhibitors of inosine monophosphate dehydrogenase: synthesis and initial structureactivity relationships (2003), Bioorg. Med. Chem. Lett., 13, 3557-3560.
[Watterson 2003] Watterson,S.H.; Carlsen, M.; Dhar, T.G.M.; Shen, Z.; Pitts, W.J.; Guo, J.; Gu, H.H.; Norris, D.; Chorba, J.; Chen, P.; Cheney, D.; Witmer, M.; Fleener, C.A.; Rouleau, K.; Townsend, R.; Hollenbaugh D.L.; Iwanowicz, E.J. Novel inhibitors of IMPDH: a highly potent and selective quinolone-based series (2003), Bioorg. Med. Chem. Lett., 13, 543-546.
[Birch 2005] Birch, H.L.; Buckley, G.M.; Davies, N.; Dyke, H.J.; Frost, E.J.; Gilbert, P.J.; Hannah, D.R.; Haughan, A.F.; Madigan, M.J.; Morgan, T.; Pitt, W.R.; Ratcliffe, A.J.; Ray, N.C.; Richard, M.D.; Sharpe, A.; Taylor, A.J.; Whitworth, J.M.; Williams, S.C. Novel 7-methoxy-6-oxazol-5-yl-2,3-dihydro-1H-quinazolin-4-ones as IMPDH inhibitors (2005), Bioorg. Med. Chem. Lett., 15, 5335-5339.
[Buckley 2005] Buckley, G.M.; Davies, N.; Dyke, H.J.; Gilbert, P.J.; Hannah, D.R.; Haughan, A.F.; Hunt, C.A.; Pitt, W.R.; Profit, R.H.; Ray, N.C.; Richard, M.D.; Sharpe, A.; Taylor, A.J.; Whitworth, J.M.; Williams, S.C. Quinazolinethiones and quinazolinediones, novel inhibitors of inosine monophosphate dehydrogenase: synthesis and initial structure-activity relationships (2005), Bioorg. Med. Chem. Lett., 15, 751-754.
[Beevers 2006] Beevers, R.E.; Buckley, G.M.; Davies, N.; Fraser, J.L.; Galvin, F.C.; Hannah, D.R.; Haughan, A.F.; Jenkins, K.; Mack, S.R.; Pitt, W.R.; Ratcliffe, A.J.; Richard, M.D.; Sabin, V.; Sharpe, A.; Williams, S.C. Low molecular weight indole fragments as IMPDH inhibitors (2006), Bioorg. Med. Chem. Lett., 16, 2535-2538.
[Watkins 2006] Watkins, W.J.; Chen, J.M.; Cho, A.; Chong, L.; Collins, N.; Fardis, M.; Huang, W.; Hung, M.; Kirschberg, T.; Lee, W.A.; Liu, X.; Thomas, W.; Xu, J.; Zeynalzadegan, A.; Zhang, J. Phosphonic acid-containing analogues of mycophenolic acid as inhibitors of IMPDH (2006), Bioorg. Med. Chem. Lett., 16, 3479-3483.
[Dubsky 2006] Dubsky, P.C.; Friedl, J.; Stift, A.; Bachleitner-Hofmann, T.; Jakesz, R.; Gnant, M.F.; Weigel, G. Inosine 5-monophosphate dehydrogenase inhibition by mycophenolic acid impairs maturation and function of dendritic cells (2006), Clin. Chim. Acta, 364, 139-147.
[Hedstrom 2006] Hedstrom, L.; Gan, L. IMP dehydrogenase: structural schizophrenia and an unusual base (2006), Curr. Opin. Chem. Biol., 10, 520-525.
[Ji 2006] Ji, Y.; Gu, J.; Makhov, A.M.; Griffith, J.D.; Mitchell, B.S. Regulation of the interaction of inosine monophosphate dehydrogenase with mycophenolic acid by GTP (2006), J. Biol. Chem., 281, 206-212.
[Chong 2006] Chong, C.R.; Qian, D.Z.; Pan, F.; Wei, Y.; Pili, R.; Sullivan, D.J.; Liu, J.O. Identification of type 1 inosine monophosphate dehydrogenase as an antiangiogenic drug target (2006), J. Med. Chem., 49, 2677-2680.
[Rejman 2006] Rejman, D.; Olesiak, M.; Chen, L.; Patterson, S.E.; Wilson, D.; Jayaram, H.N.; Hedstrom, L.; Pankiewicz, K.W. Novel methylenephosphophosphonate analogues of mycophenolic adenine dinucleotide. Inhibition of inosine monophosphate dehydrogenase (2006), J. Med. Chem., 49, 5018-5022.
[Penuelas 2005] Penuelas, S.; Noe, V.; Morales, R.; Ciudad, C.J. Sensitization of human erythroleukemia K562 cells resistant to methotrexate by inhibiting IMPDH (2005), Med. Sci. Monit., 11, BR6-BR12.
[Vethe 2006] Vethe, N.T.; Mandla, R.; Line, P.D.; Midtvedt, K.; Hartmann, A.; Bergan, S. Inosine monophosphate dehydrogenase activity in renal allograft recipients during mycophenolate treatment (2006), Scand. J. Clin. Lab. Invest., 66, 31-44.
[Xu 2008] Xu, D.; Cobb, G.; Spellicy, C.J.; Bowne, S.J.; Daiger, S.P.; Hedstrom, L. Retinal isoforms of inosine 5-monophosphate dehydrogenase type 1 are poor nucleic acid binding proteins (2008), Arch. Biochem. Biophys., 472, 100-104.
[Haglund 2008] Haglund, S.; Taipalensuu, J.; Peterson, C.; Almer, S. IMPDH activity in thiopurine-treated patients with inflammatory bowel disease - relation to TPMT activity and metabolite concentrations (2008), Br. J. Clin. Pharmacol., 65, 69-77.
[Bremer 2007] Bremer, S.; Rootwelt, H.; Bergan, S. Real-time PCR determination of IMPDH1 and IMPDH2 expression in blood cells (2007), Clin. Chem., 53, 1023-1029.
[Sanquer 2008] Sanquer, S.; Maison, P.; Tomkiewicz, C.; Macquin-Mavier, I.; Legendre, C.; Barouki, R.; Lang, P. Expression of inosine monophosphate dehydrogenase type I and type II after mycophenolate mofetil treatment: a 2-year follow-up in kidney transplantation (2008), Clin. Pharmacol. Ther., 83, 328-335.
[Chen 2007a] Chen, L.; Gao, G.; Felczak, K.; Bonnac, L.; Patterson, S.E.; Wilson, D.; Bennett, E.M.; Jayaram, H.N.; Hedstrom, L.; Pankiewicz, K.W. Probing binding requirements of type I and type II isoforms of inosine monophosphate dehydrogenase with adenine-modified nicotinamide adenine dinucleotide analogues (2007), J. Med. Chem., 50, 5743-5751.
[Spellicy 2007] Spellicy, C.J.; Daiger, S.P.; Sullivan, L.S.; Zhu, J.; Liu, Q.; Pierce, E.A.; Bowne, S.J. Characterization of retinal inosine monophosphate dehydrogenase 1 in several mammalian species (2007), Mol. Vis., 13, 1866-1872.
[Patel 2007] Patel, C.G.; Richman, K.; Yang, D.; Yan, B.; Gohh, R.Y.; Akhlaghi, F. Effect of Diabetes mellitus on mycophenolate sodium pharmacokinetics and inosine monophosphate dehydrogenase activity in stable kidney transplant recipients (2007), Ther. Drug Monit., 29, 735-742.
[Bremer 2008] Bremer, S.; Mandla, R.; Vethe, N.T.; Rasmussen, I.; Rootwelt, H.; Line, P.D.; Midtvedt, K.; Bergan, S. Expression of IMPDH1 and IMPDH2 after transplantation and initiation of immunosuppression (2008), Transplantation, 85, 55-61.
[Pimkin 2009a] Pimkin, M.; Markham, G. Inosine 5-monophosphate dehydrogenase (2009), Adv. Enzymol. Relat. Areas Mol. Biol., 76, 1-53.
[Riera 2008] Riera, T.V.; Wang, W.; Josephine, H.R.; Hedstrom, L. A kinetic alignment of orthologous inosine-5-monophosphate dehydrogenases (2008), Biochemistry, 47, 8689-8696.
[Hedstrom 2009] Hedstrom, L. IMP dehydrogenase: Structure, mechanism, and inhibition (2009), Chem. Rev., 109, 2903-2928.
[Gensburger 2009] Gensburger, O.; Picard, N.; Marquet, P. Effect of mycophenolate acyl-glucuronide on human recombinant type 2 inosine monophosphate dehydrogenase (2009), Clin. Chem., 55, 986-993.
[Mino 2009] Mino, Y.; Naito, T.; Otsuka, A.; Ozono, S.; Kagawa, Y.; Kawakami, J. Inosine monophosphate dehydrogenase activity depends on plasma concentrations of mycophenolic acid and its glucuronides in kidney transplant recipients (2009), Clin. Chim. Acta, 409, 56-61.
[Bairagya 2009] Bairagya, H.R.; Mukhopadhyay, B.P.; Sekar, K. An insight to the dynamics of conserved water molecular triad in IMPDH II (human): recognition of cofactor and substrate to catalytic Arg 322 (2009), J. Biomol. Struct. Dyn., 27, 149-158.
[Shu 2008] Shu, Q.; Nair, V. Inosine monophosphate dehydrogenase (IMPDH) as a target in drug discovery (2008), Med. Res. Rev., 28, 219-232.
[Winnicki 2010] Winnicki, W.; Weigel, G.; Sunder-Plassmann, G.; Bajari, T.; Winter, B.; Herkner, H.; Sengoelge, G. An inosine 5-monophosphate dehydrogenase 2 single-nucleotide polymorphism impairs the effect of mycophenolic acid (2010), Pharmacogenomics J., 10, 70-76.
[Brandhorst 2008] Brandhorst, G.; Marquet, P.; Shaw, L.M.; Liebisch, G.; Schmitz, G.; Coffing, M.J.; Domke, I.; Streit, F.; Luthe, H.; Oellerich, M. Multicenter evaluation of a new inosine monophosphate dehydrogenase inhibition assay for quantification of total mycophenolic acid in plasma (2008), Ther. Drug Monit., 30, 428-433.
[Glander 2009] Glander, P.; Sombogaard, F.; Budde, K.; van Gelder, T.; Hambach, P.; Liefeldt, L.; Lorkowski, C.; Mai, M.; Neumayer, H.H.; Vulto, A.G.; Mathot, R.A. Improved assay for the nonradioactive determination of inosine 5-monophosphate dehydrogenase activity in peripheral blood mononuclear cells (2009), Ther. Drug Monit., 31, 351-359.
[Mitsuhashi 2010] Mitsuhashi, S.; Takenaka, J.; Iwamori, K.; Nakajima, N.; Ubukata, M. Structure-activity relationships for inhibition of inosine monophosphate dehydrogenase and differentiation induction of K562 cells among the mycophenolic acid derivatives (2010), Bioorg. Med. Chem., 18, 8106-8111.
[Dairaku 2010] Dairaku, I.; Han, Y.; Yanaka, N.; Kato, N. Inhibitory effect of curcumin on IMP dehydrogenase, the target for anticancer and antiviral chemotherapy agents (2010), Biosci. Biotechnol. Biochem., 74, 185-187.
[Maiguma 2010] Maiguma, T.; Yosida, T.; Otsubo, K.; Okabe, Y.; Sugitani, A.; Tanaka, M.; Oishi, R.; Teshima, D. Evaluation of inosin-5-monophosphate dehydrogenase activity during maintenance therapy with tacrolimus (2010), J. Clin. Pharm. Ther., 35, 79-85.
[Chen 2010] Chen, L.; Wilson, D.J.; Xu, Y.; Aldrich, C.C.; Felczak, K.; Sham, Y.Y.; Pankiewicz, K.W. Triazole-linked inhibitors of inosine monophosphate dehydrogenase from human and Mycobacterium tuberculosis (2010), J. Med. Chem., 53, 4768-4778.
[Thomas 2012] Thomas, E.C.; Gunter, J.H.; Webster, J.A.; Schieber, N.L.; Oorschot, V.; Parton, R.G.; Whitehead, J.P. Different characteristics and nucleotide binding properties of inosine monophosphate dehydrogenase (IMPDH) isoforms (2012), PLoS ONE, 7, e51096.
[Calise 2016] Calise, S.J.; Purich, D.L.; Nguyen, T.; Saleem, D.A.; Krueger, C.; Yin, J.D.; Chan, E.K. Rod and ring formation from IMP dehydrogenase is regulated through the one-carbon metabolic pathway (2016), J. Cell Sci., 129, 3042-3052.
[BRENDA reference 740801] BRENDA reference 740801 
[Dunkern 2014] Dunkern, T.; Chavan, S.; Bankar, D.; Patil, A.; Kulkarni, P.; Kharkar, P.S.; Prabhu, A.; Goebel, H.; Rolser, E.; Burckhard-Boer, W.; Arumugam, P.; Makhija, M.T. Design, synthesis and biological evaluation of novel inosine 5-monophosphate dehydrogenase (IMPDH) inhibitors (2014), J. Enzyme Inhib. Med. Chem., 29, 408-419.
[Cholewinski 2015] Cholewinski, G.; Iwaszkiewicz-Grzes, D.; Prejs, M.; Glowacka, A.; Dzierzbicka, K. Synthesis of the inosine 5'-monophosphate dehydrogenase (IMPDH) inhibitors (2015), J. Enzyme Inhib. Med. Chem., 30, 550-563.
[Lee 2020] Lee, S.; Ku, A.F.; Vippila, M.R.; Wang, Y.; Zhang, M.; Wang, X.; Hedstrom, L.; Cuny, G.D. Mycophenolic anilides as broad specificity inosine-5-monophosphate dehydrogenase (IMPDH) inhibitors (2020), Bioorg. Med. Chem. Lett., 30, 127543 .
[Huang 2018] Huang, F.; Ni, M.; Chalishazar, M.D.; Huffman, K.E.; Kim, J.; Cai, L.; Shi, X.; Cai, F.; Zacharias, L.G.; Ireland, A.S.; Li, K.; Gu, W.; Kaushik, A.K.; Liu, X.; Gazdar, A.F.; Oliver, T.G.; Minna, J.D.; Hu, Z.; DeBerardinis, R.J. Inosine monophosphate dehydrogenase dependence in a subset of small cell lung cancers (2018), Cell Metab., 28, 369-382.e5 .
[Yu 2019] Yu, R.; Kim, Y.; Maltseva, N.; Braunstein, P.; Joachimiak, A.; Hedstrom, L. Oxanosine monophosphate is a covalent inhibitor of inosine 5'-monophosphate dehydrogenase (2019), Chem. Res. Toxicol., 32, 456-466 .
[BRENDA reference 760962] BRENDA reference 760962 
[Johnson 2020] Johnson, M.C.; Kollman, J.M. Cryo-EM structures demonstrate human IMPDH2 filament assembly tunes allosteric regulation (2020), eLife, 9, e53243 .
[BRENDA reference 761611] BRENDA reference 761611 
[Fernandez-Justel 2019] Fernandez-Justel, D.; Nunez, R.; Martin-Benito, J.; Jimeno, D.; Gonzalez-Lopez, A.; Soriano, E.M.; Revuelta, J.L.; Buey, R.M. A nucleotide-dependent conformational switch controls the polymerization of human IMP dehydrogenases to modulate their catalytic activity (2019), J. Mol. Biol., 431, 956-969 .
[Anthony 2017] Anthony, S.; Peterson, J.R.; Ji, Y. Use of inosine monophosphate dehydrogenase activity assay to determine the specificity of PARP-1 inhibitors (2017), Methods Mol. Biol., 1608, 337-342 .